sodium arsenite
Drosophila melanogaster, Comparative Toxicogenomics Database, MeSH C017947

Sodium arsenite results in increased phosphorylation of protein:
- rl (PMID 16451733)

Interactions in context:
- Acetylcysteine inhibits the reaction [sodium arsenite results in increased phosphorylation of and results in increased activity of BSK protein] (PMID 16451733)
- sodium arsenite results in increased phosphorylation of and results in increased activity of BSK protein (PMID 16451733)
- Acetylcysteine inhibits the reaction [sodium arsenite results in increased phosphorylation of RL protein] (PMID 16451733)
